enzacamene (part 1 of 2)
Rattus norvegicus, Comparative Toxicogenomics Database, MeSH C038939

Enzacamene results in increased expression of protein:
- Bglap (PMID 15979666)

Enzacamene results in increased degradation of protein:
- Col1a1 (PMID 15979666)

Enzacamene results in decreased expression of mRNA:
- Esr1 (PMID 19150460)

Enzacamene results in increased expression of mRNA:
- Ncoa1 (PMID 19150460)

Enzacamene affects the expression of mRNA:
- Pgr (PMID 19150460)

Interactions in context:
- [bisphenol A co-treated with enzacamene co-treated with octylmethoxycinnamate co-treated with butylparaben] results in increased expression of ABAT mRNA (PMID 25607892)
- [bisphenol A co-treated with enzacamene co-treated with octylmethoxycinnamate co-treated with butylparaben co-treated with Androgen Antagonists co-treated with Acetaminophen] results in decreased expression of ACTN1 mRNA (PMID 25607892)
- [bisphenol A co-treated with enzacamene co-treated with octylmethoxycinnamate co-treated with butylparaben co-treated with Androgen Antagonists co-treated with Acetaminophen] results in decreased expression of ADAM17 mRNA (PMID 25607892)
- [bisphenol A co-treated with enzacamene co-treated with octylmethoxycinnamate co-treated with butylparaben] results in increased expression of ADAM17 mRNA (PMID 25607892)
- [Plasticizers co-treated with Fungicides, Industrial co-treated with Linuron co-treated with enzacamene co-treated with octylmethoxycinnamate co-treated with Dichlorodiphenyl Dichloroethylene co-treated with butylparaben co-treated with Acetaminophen] results in decreased expression of AVP mRNA (PMID 34383603)
- [bisphenol A co-treated with enzacamene co-treated with octylmethoxycinnamate co-treated with butylparaben] results in decreased expression of BDNF mRNA (PMID 25607892)
- [bisphenol A co-treated with enzacamene co-treated with octylmethoxycinnamate co-treated with butylparaben co-treated with Androgen Antagonists co-treated with Acetaminophen] results in decreased expression of BSN mRNA (PMID 25607892)
- [bisphenol A co-treated with enzacamene co-treated with octylmethoxycinnamate co-treated with butylparaben] results in increased expression of CACNA1A mRNA (PMID 25607892)
- [bisphenol A co-treated with enzacamene co-treated with octylmethoxycinnamate co-treated with butylparaben co-treated with Androgen Antagonists co-treated with Acetaminophen] affects the expression of CACNA1C mRNA (PMID 25607892)
- [bisphenol A co-treated with enzacamene co-treated with octylmethoxycinnamate co-treated with butylparaben] results in decreased expression of CACNA1C mRNA (PMID 25607892)
- [bisphenol A co-treated with enzacamene co-treated with octylmethoxycinnamate co-treated with butylparaben co-treated with Androgen Antagonists co-treated with Acetaminophen] results in increased expression of CACNA1D mRNA (PMID 25607892)
- [bisphenol A co-treated with enzacamene co-treated with octylmethoxycinnamate co-treated with butylparaben] results in increased expression of CACNA1D mRNA (PMID 25607892)
- [bisphenol A co-treated with enzacamene co-treated with octylmethoxycinnamate co-treated with butylparaben] results in decreased expression of CACNA1E mRNA (PMID 25607892)
- [bisphenol A co-treated with enzacamene co-treated with octylmethoxycinnamate co-treated with butylparaben] results in decreased expression of CACNA1F mRNA (PMID 25607892)
- [bisphenol A co-treated with enzacamene co-treated with octylmethoxycinnamate co-treated with butylparaben co-treated with Androgen Antagonists co-treated with Acetaminophen] results in decreased expression of CACNA1G mRNA (PMID 25607892)
- [bisphenol A co-treated with enzacamene co-treated with octylmethoxycinnamate co-treated with butylparaben] results in increased expression of CACNA1G mRNA (PMID 25607892)
- [bisphenol A co-treated with enzacamene co-treated with octylmethoxycinnamate co-treated with butylparaben] results in decreased expression of CACNA1H mRNA (PMID 25607892)
- [bisphenol A co-treated with enzacamene co-treated with octylmethoxycinnamate co-treated with butylparaben co-treated with Androgen Antagonists co-treated with Acetaminophen] results in decreased expression of CACNA1I mRNA (PMID 25607892)
- [bisphenol A co-treated with enzacamene co-treated with octylmethoxycinnamate co-treated with butylparaben co-treated with Androgen Antagonists co-treated with Acetaminophen] results in increased expression of CACNA2D1 mRNA (PMID 25607892)
- [bisphenol A co-treated with enzacamene co-treated with octylmethoxycinnamate co-treated with butylparaben] results in decreased expression of CACNA2D1 mRNA (PMID 25607892)
- [bisphenol A co-treated with enzacamene co-treated with octylmethoxycinnamate co-treated with butylparaben co-treated with Androgen Antagonists co-treated with Acetaminophen] results in increased expression of CACNA2D2 mRNA (PMID 25607892)
- [bisphenol A co-treated with enzacamene co-treated with octylmethoxycinnamate co-treated with butylparaben] results in increased expression of CACNA2D2 mRNA (PMID 25607892)
- [bisphenol A co-treated with enzacamene co-treated with octylmethoxycinnamate co-treated with butylparaben co-treated with Androgen Antagonists co-treated with Acetaminophen] affects the expression of CACNA2D3 mRNA (PMID 25607892)
- [bisphenol A co-treated with enzacamene co-treated with octylmethoxycinnamate co-treated with butylparaben] results in increased expression of CACNA2D3 mRNA (PMID 25607892)
- [bisphenol A co-treated with enzacamene co-treated with octylmethoxycinnamate co-treated with butylparaben] results in increased expression of CACNB1 mRNA (PMID 25607892)
- [bisphenol A co-treated with enzacamene co-treated with octylmethoxycinnamate co-treated with butylparaben co-treated with Androgen Antagonists co-treated with Acetaminophen] results in decreased expression of CACNB2 mRNA (PMID 25607892)
- [bisphenol A co-treated with enzacamene co-treated with octylmethoxycinnamate co-treated with butylparaben] results in increased expression of CACNB2 mRNA (PMID 25607892)
- [bisphenol A co-treated with enzacamene co-treated with octylmethoxycinnamate co-treated with butylparaben co-treated with Androgen Antagonists co-treated with Acetaminophen] results in increased expression of CACNB3 mRNA (PMID 25607892)
- [bisphenol A co-treated with enzacamene co-treated with octylmethoxycinnamate co-treated with butylparaben] results in increased expression of CACNB3 mRNA (PMID 25607892)
- [bisphenol A co-treated with enzacamene co-treated with octylmethoxycinnamate co-treated with butylparaben] results in increased expression of CACNG2 mRNA (PMID 25607892)
- [bisphenol A co-treated with enzacamene co-treated with octylmethoxycinnamate co-treated with butylparaben] results in decreased expression of CACNG5 mRNA (PMID 25607892)
- [bisphenol A co-treated with enzacamene co-treated with octylmethoxycinnamate co-treated with butylparaben co-treated with Androgen Antagonists co-treated with Acetaminophen] results in decreased expression of CACNG6 mRNA (PMID 25607892)
- [bisphenol A co-treated with enzacamene co-treated with octylmethoxycinnamate co-treated with butylparaben] results in decreased expression of CACNG6 mRNA (PMID 25607892)
- [bisphenol A co-treated with enzacamene co-treated with octylmethoxycinnamate co-treated with butylparaben] results in decreased expression of CACNG8 mRNA (PMID 25607892)
- [bisphenol A co-treated with enzacamene co-treated with octylmethoxycinnamate co-treated with butylparaben co-treated with Androgen Antagonists co-treated with Acetaminophen] results in increased expression of CAMK2B mRNA (PMID 25607892)
- [Plasticizers co-treated with Fungicides, Industrial co-treated with Linuron co-treated with enzacamene co-treated with octylmethoxycinnamate co-treated with Dichlorodiphenyl Dichloroethylene co-treated with butylparaben co-treated with Acetaminophen] results in increased expression of CARTPT mRNA (PMID 34383603)
- [bisphenol A co-treated with enzacamene co-treated with octylmethoxycinnamate co-treated with butylparaben] affects the expression of CASK mRNA (PMID 25607892)
- [bisphenol A co-treated with enzacamene co-treated with octylmethoxycinnamate co-treated with butylparaben co-treated with Androgen Antagonists co-treated with Acetaminophen] results in decreased expression of CASK mRNA (PMID 25607892)
- [bisphenol A co-treated with enzacamene co-treated with octylmethoxycinnamate co-treated with butylparaben co-treated with Androgen Antagonists co-treated with Acetaminophen] results in decreased expression of CD44 mRNA (PMID 25607892)
- [bisphenol A co-treated with enzacamene co-treated with octylmethoxycinnamate co-treated with butylparaben] results in decreased expression of CD44 mRNA (PMID 25607892)
- [bisphenol A co-treated with enzacamene co-treated with octylmethoxycinnamate co-treated with butylparaben] affects the expression of CHRDL1 mRNA (PMID 25607892)
- [bisphenol A co-treated with enzacamene co-treated with octylmethoxycinnamate co-treated with butylparaben co-treated with Androgen Antagonists co-treated with Acetaminophen] results in decreased expression of CNTN3 mRNA (PMID 25607892)
- [bisphenol A co-treated with enzacamene co-treated with octylmethoxycinnamate co-treated with butylparaben co-treated with Androgen Antagonists co-treated with Acetaminophen] results in decreased expression of CNTN4 mRNA (PMID 25607892)
- [bisphenol A co-treated with enzacamene co-treated with octylmethoxycinnamate co-treated with butylparaben] results in decreased expression of COPS2 mRNA (PMID 25607892)
- [Plasticizers co-treated with Fungicides, Industrial co-treated with Linuron co-treated with enzacamene co-treated with octylmethoxycinnamate co-treated with Dichlorodiphenyl Dichloroethylene co-treated with butylparaben co-treated with Acetaminophen] affects the expression of CRH mRNA (PMID 34383603)
- [bisphenol A co-treated with enzacamene co-treated with octylmethoxycinnamate co-treated with butylparaben] results in decreased expression of CYP11B1 mRNA (PMID 25607892)
- [bisphenol A co-treated with enzacamene co-treated with octylmethoxycinnamate co-treated with butylparaben co-treated with Androgen Antagonists co-treated with Acetaminophen] results in increased expression of CYP17A1 mRNA (PMID 25607892)
- [bisphenol A co-treated with enzacamene co-treated with octylmethoxycinnamate co-treated with butylparaben] affects the expression of CYP19A1 mRNA (PMID 25607892)
- [bisphenol A co-treated with enzacamene co-treated with octylmethoxycinnamate co-treated with butylparaben co-treated with Androgen Antagonists co-treated with Acetaminophen] results in increased expression of CYP19A1 mRNA (PMID 25607892)
- [bisphenol A co-treated with enzacamene co-treated with octylmethoxycinnamate co-treated with butylparaben co-treated with Androgen Antagonists co-treated with Acetaminophen] results in decreased expression of DCC mRNA (PMID 25607892)
- [bisphenol A co-treated with enzacamene co-treated with octylmethoxycinnamate co-treated with butylparaben] results in decreased expression of DLG1 mRNA (PMID 25607892)
- [bisphenol A co-treated with enzacamene co-treated with octylmethoxycinnamate co-treated with butylparaben co-treated with Androgen Antagonists co-treated with Acetaminophen] results in decreased expression of DLG4 mRNA (PMID 25607892)
- [bisphenol A co-treated with enzacamene co-treated with octylmethoxycinnamate co-treated with butylparaben] results in decreased expression of DLG4 mRNA (PMID 25607892)
- [bisphenol A co-treated with enzacamene co-treated with octylmethoxycinnamate co-treated with butylparaben] results in increased expression of DLG4 mRNA (PMID 25607892)
- [bisphenol A co-treated with enzacamene co-treated with octylmethoxycinnamate co-treated with butylparaben co-treated with Androgen Antagonists co-treated with Acetaminophen] results in increased expression of DLGAP3 mRNA (PMID 25607892)
- [bisphenol A co-treated with enzacamene co-treated with octylmethoxycinnamate co-treated with butylparaben] results in decreased expression of DLGAP3 mRNA (PMID 25607892)
- [Plasticizers co-treated with Fungicides, Industrial co-treated with Linuron co-treated with enzacamene co-treated with octylmethoxycinnamate co-treated with Dichlorodiphenyl Dichloroethylene co-treated with butylparaben co-treated with Acetaminophen] results in decreased expression of DNM1 mRNA (PMID 34383603)
- [bisphenol A co-treated with enzacamene co-treated with octylmethoxycinnamate co-treated with butylparaben co-treated with Androgen Antagonists co-treated with Acetaminophen] results in decreased expression of DNMT3A mRNA (PMID 25607892)
- [bisphenol A co-treated with enzacamene co-treated with octylmethoxycinnamate co-treated with butylparaben] results in increased expression of DPP6 mRNA (PMID 25607892)
- [bisphenol A co-treated with enzacamene co-treated with octylmethoxycinnamate co-treated with butylparaben co-treated with Androgen Antagonists co-treated with Acetaminophen] results in decreased expression of EGF mRNA (PMID 25607892)
- [bisphenol A co-treated with enzacamene co-treated with octylmethoxycinnamate co-treated with butylparaben co-treated with Androgen Antagonists co-treated with Acetaminophen] results in decreased expression of ERBB2 mRNA (PMID 25607892)
- [bisphenol A co-treated with enzacamene co-treated with octylmethoxycinnamate co-treated with butylparaben co-treated with Androgen Antagonists co-treated with Acetaminophen] results in decreased expression of ERBB3 mRNA (PMID 25607892)
- [bisphenol A co-treated with enzacamene co-treated with octylmethoxycinnamate co-treated with butylparaben] results in decreased expression of ERBB3 mRNA (PMID 25607892)
- [bisphenol A co-treated with enzacamene co-treated with octylmethoxycinnamate co-treated with butylparaben] affects the expression of ERBB4 mRNA (PMID 25607892)
- [bisphenol A co-treated with enzacamene co-treated with octylmethoxycinnamate co-treated with butylparaben co-treated with Androgen Antagonists co-treated with Acetaminophen] results in decreased expression of ERBB4 mRNA (PMID 25607892)
- [bisphenol A co-treated with enzacamene co-treated with octylmethoxycinnamate co-treated with butylparaben co-treated with Androgen Antagonists co-treated with Acetaminophen] results in increased expression of ERBB4 mRNA (PMID 25607892)
- [bisphenol A co-treated with enzacamene co-treated with octylmethoxycinnamate co-treated with butylparaben] results in decreased expression of ERBB4 mRNA (PMID 25607892)
- [Plasticizers co-treated with Fungicides, Industrial co-treated with Linuron co-treated with enzacamene co-treated with octylmethoxycinnamate co-treated with Dichlorodiphenyl Dichloroethylene co-treated with butylparaben co-treated with Acetaminophen] results in decreased expression of ESR1 mRNA (PMID 34383603)
- [bisphenol A co-treated with Zearalenone co-treated with Arsenic co-treated with enzacamene co-treated with Estradiol co-treated with Triiodothyronine] results in decreased expression of ESR2 mRNA (PMID 27338438)
- [bisphenol A co-treated with Zearalenone co-treated with Arsenic co-treated with enzacamene] results in increased expression of ESR2 mRNA (PMID 27338438)
- [enzacamene co-treated with Estradiol co-treated with Triiodothyronine] affects the expression of ESR2 mRNA (PMID 27338438)
- [bisphenol A co-treated with enzacamene co-treated with octylmethoxycinnamate co-treated with butylparaben] results in decreased expression of FGFR1 mRNA (PMID 25607892)
- [bisphenol A co-treated with enzacamene co-treated with octylmethoxycinnamate co-treated with butylparaben] results in decreased expression of FGFR2 mRNA (PMID 25607892)
- [bisphenol A co-treated with enzacamene co-treated with octylmethoxycinnamate co-treated with butylparaben] affects the expression of FYN mRNA (PMID 25607892)
- [bisphenol A co-treated with enzacamene co-treated with octylmethoxycinnamate co-treated with butylparaben co-treated with Androgen Antagonists co-treated with Acetaminophen] results in decreased expression of GABRA4 mRNA (PMID 25607892)
- [bisphenol A co-treated with enzacamene co-treated with octylmethoxycinnamate co-treated with butylparaben co-treated with Androgen Antagonists co-treated with Acetaminophen] results in decreased expression of GABRB1 mRNA (PMID 25607892)
- [bisphenol A co-treated with enzacamene co-treated with octylmethoxycinnamate co-treated with butylparaben co-treated with Androgen Antagonists co-treated with Acetaminophen] results in decreased expression of GLS mRNA (PMID 25607892)
- [bisphenol A co-treated with enzacamene co-treated with octylmethoxycinnamate co-treated with butylparaben] results in decreased expression of GLS mRNA (PMID 25607892)
- [bisphenol A co-treated with enzacamene co-treated with octylmethoxycinnamate co-treated with butylparaben co-treated with Androgen Antagonists co-treated with Acetaminophen] results in decreased expression of GRIA2 mRNA (PMID 25607892)
- [bisphenol A co-treated with enzacamene co-treated with octylmethoxycinnamate co-treated with butylparaben co-treated with Androgen Antagonists co-treated with Acetaminophen] results in decreased expression of GRIA4 mRNA (PMID 25607892)
- [bisphenol A co-treated with enzacamene co-treated with octylmethoxycinnamate co-treated with butylparaben] results in decreased expression of GRIA4 mRNA (PMID 25607892)
- [Plasticizers co-treated with Fungicides, Industrial co-treated with Linuron co-treated with enzacamene co-treated with octylmethoxycinnamate co-treated with Dichlorodiphenyl Dichloroethylene co-treated with butylparaben co-treated with Acetaminophen] results in decreased expression of GRID2 mRNA (PMID 34383603)
- [bisphenol A co-treated with enzacamene co-treated with octylmethoxycinnamate co-treated with butylparaben co-treated with Androgen Antagonists co-treated with Acetaminophen] results in decreased expression of GRIK2 mRNA (PMID 25607892)
- [bisphenol A co-treated with enzacamene co-treated with octylmethoxycinnamate co-treated with butylparaben] results in increased expression of GRIK2 mRNA (PMID 25607892)
- [bisphenol A co-treated with enzacamene co-treated with octylmethoxycinnamate co-treated with butylparaben] results in decreased expression of GRIK4 mRNA (PMID 25607892)
- [bisphenol A co-treated with enzacamene co-treated with octylmethoxycinnamate co-treated with butylparaben] results in increased expression of GRIK5 mRNA (PMID 25607892)
- [bisphenol A co-treated with enzacamene co-treated with octylmethoxycinnamate co-treated with butylparaben co-treated with Androgen Antagonists co-treated with Acetaminophen] results in increased expression of GRIN1 mRNA (PMID 25607892)
- [bisphenol A co-treated with enzacamene co-treated with octylmethoxycinnamate co-treated with butylparaben] results in increased expression of GRIN1 mRNA (PMID 25607892)
- [bisphenol A co-treated with enzacamene co-treated with octylmethoxycinnamate co-treated with butylparaben] results in decreased expression of GRIN2B mRNA (PMID 25607892)
- [bisphenol A co-treated with enzacamene co-treated with octylmethoxycinnamate co-treated with butylparaben] results in decreased expression of GRIN2C mRNA (PMID 25607892)
- [bisphenol A co-treated with enzacamene co-treated with octylmethoxycinnamate co-treated with butylparaben co-treated with Androgen Antagonists co-treated with Acetaminophen] results in decreased expression of GRIN2D mRNA (PMID 25607892)
- [bisphenol A co-treated with enzacamene co-treated with octylmethoxycinnamate co-treated with butylparaben] results in increased expression of GRIN2D mRNA (PMID 25607892)
- [Plasticizers co-treated with Fungicides, Industrial co-treated with Linuron co-treated with enzacamene co-treated with octylmethoxycinnamate co-treated with Dichlorodiphenyl Dichloroethylene co-treated with butylparaben co-treated with Acetaminophen] results in decreased expression of GRIN2D mRNA (PMID 34383603)
- [bisphenol A co-treated with enzacamene co-treated with octylmethoxycinnamate co-treated with butylparaben] results in decreased expression of GRIN3A mRNA (PMID 25607892)
- [bisphenol A co-treated with enzacamene co-treated with octylmethoxycinnamate co-treated with butylparaben co-treated with Androgen Antagonists co-treated with Acetaminophen] results in decreased expression of GRIP1 mRNA (PMID 25607892)
- [bisphenol A co-treated with enzacamene co-treated with octylmethoxycinnamate co-treated with butylparaben co-treated with Androgen Antagonists co-treated with Acetaminophen] results in increased expression of HES6 mRNA (PMID 25607892)
- [bisphenol A co-treated with enzacamene co-treated with octylmethoxycinnamate co-treated with butylparaben] results in decreased expression of HR mRNA (PMID 25607892)
- [bisphenol A co-treated with enzacamene co-treated with octylmethoxycinnamate co-treated with butylparaben co-treated with Androgen Antagonists co-treated with Acetaminophen] results in increased expression of HSD17B10 mRNA (PMID 25607892)
- [bisphenol A co-treated with enzacamene co-treated with octylmethoxycinnamate co-treated with butylparaben co-treated with Androgen Antagonists co-treated with Acetaminophen] results in decreased expression of HSD17B8 mRNA (PMID 25607892)
- [bisphenol A co-treated with enzacamene co-treated with octylmethoxycinnamate co-treated with butylparaben] results in decreased expression of HSD3B6 mRNA (PMID 25607892)
- [bisphenol A co-treated with enzacamene co-treated with octylmethoxycinnamate co-treated with butylparaben co-treated with Androgen Antagonists co-treated with Acetaminophen] results in increased expression of IGF1R mRNA (PMID 25607892)
- [bisphenol A co-treated with enzacamene co-treated with octylmethoxycinnamate co-treated with butylparaben] results in decreased expression of IGF2R mRNA (PMID 25607892)
- [bisphenol A co-treated with enzacamene co-treated with octylmethoxycinnamate co-treated with butylparaben co-treated with Androgen Antagonists co-treated with Acetaminophen] results in decreased expression of IL1RAPL1 mRNA (PMID 25607892)
- [bisphenol A co-treated with enzacamene co-treated with octylmethoxycinnamate co-treated with butylparaben] results in increased expression of JAG1 mRNA (PMID 25607892)
- [Plasticizers co-treated with Fungicides, Industrial co-treated with Linuron co-treated with enzacamene co-treated with octylmethoxycinnamate co-treated with Dichlorodiphenyl Dichloroethylene co-treated with butylparaben co-treated with Acetaminophen] results in decreased expression of KISS1 mRNA (PMID 34383603)
- [bisphenol A co-treated with enzacamene co-treated with octylmethoxycinnamate co-treated with butylparaben] results in increased expression of LIN7A mRNA (PMID 25607892)
- [bisphenol A co-treated with enzacamene co-treated with octylmethoxycinnamate co-treated with butylparaben co-treated with Androgen Antagonists co-treated with Acetaminophen] results in decreased expression of MAGI2 mRNA (PMID 25607892)
- [bisphenol A co-treated with enzacamene co-treated with octylmethoxycinnamate co-treated with butylparaben] results in increased expression of MAGI2 mRNA (PMID 25607892)
- [bisphenol A co-treated with enzacamene co-treated with octylmethoxycinnamate co-treated with butylparaben co-treated with Androgen Antagonists co-treated with Acetaminophen] results in decreased expression of MDGA2 mRNA (PMID 25607892)
- [bisphenol A co-treated with enzacamene co-treated with octylmethoxycinnamate co-treated with butylparaben] results in increased expression of MDGA2 mRNA (PMID 25607892)
- [bisphenol A co-treated with enzacamene co-treated with octylmethoxycinnamate co-treated with butylparaben] results in increased expression of MET mRNA (PMID 25607892)
